EC 3.1.6.21: linear primary-alkylsulfatase

Other names: type III linear primary-alkylsulfatase
Class: Hydrolases (EC 3.-.-.-) > Acting on ester bonds (EC 3.1.-.-) > Sulfuric ester hydrolases (EC 3.1.6.-)
Reaction catalysed:
- a primary linear alkyl sulfate ester + H2O = a primary alcohol + sulfate + H(+)
Rhea reactions: a primary linear alkyl sulfate ester + H2O = a primary alcohol + sulfate + H(+) (RHEA:67908)
Comments:
- Sulfatase enzymes are classified as type I, in which the key catalytic residue is 3-oxo-L-alanine, type II, which are non-heme iron-dependent dioxygenases, or type III, whose catalytic domain adopts a metallo-beta-lactamase fold and binds two zinc ions as cofactors.
- This enzyme belongs to the type III sulfatase family.
- The enzyme is active against linear primary-alkyl sulfate esters, such as dodecyl sulfate, decyl sulfate, octyl sulfate, and hexyl sulfate.
- The enzyme from Pseudomonas aeruginosa is secreted out of the cell.
- The catalytic mechanism begins with activation of a water molecule by the binuclear Zn(2+) cluster, resulting in a nucleophilic attack on the carbon atom. cf. EC 3.1.6.19 and EC 3.1.6.22.
Cofactors recorded on its proteins: Zn(2+) (4)

Swiss-Prot proteins (4 in 4 organisms):
- Escherichia coli (strain K12): yjcS (P32717)
- Pseudomonas aeruginosa (strain ATCC 15692 / DSM 22644 / CIP 104116 / JCM 14847 / LMG 12228 / 1C / PRS 101 / PAO1): sdsA1 (Q9I5I9)
- Pseudomonas sp: sdsAP (F2WP51)
- Pseudomonas sp. (strain ATCC 19151): sdsA (Q52556)
